Organism: Pseudomonas putida (strain ATCC 47054 / DSM 6125 / CFBP 8728 / NCIMB 11950 / KT2440)

Sub-pathway: (S)-tetrahydrodipicolinate from L-aspartate
Step 1 of 4: Aspartate kinase, gene PP_4473, UniProt Q88EI9, EC 2.7.2.4
  L-aspartate + ATP = 4-phospho-L-aspartate + ADP [RHEA:23776] PMID:5441401
  Regulation: Allosterically feedback inhibited by L-lysine and L-threonine individually and also subject to a concerted feedback inhibition by these amino acids.
  Location: Cytoplasm
  Function: Involved in the biosynthesis of L-aspartate-beta-semialdehyde which is a central intermediate in the biosynthesis of different amino acids (L-lysine, L-methionine, L-threonine). Catalyzes the phosphorylation of the beta-carboxyl group of L-aspartate to yield 4-phospho-L-aspartate.
Step 4 of 4: 4-hydroxy-tetrahydrodipicolinate reductase, gene dapB (PP_4725), UniProt Q88DU4, EC 1.17.1.8
  (S)-2,3,4,5-tetrahydrodipicolinate + NAD(+) + H2O = (2S,4S)-4-hydroxy-2,3,4,5-tetrahydrodipicolinate + NADH + H(+) [RHEA:35323]
  (S)-2,3,4,5-tetrahydrodipicolinate + NADP(+) + H2O = (2S,4S)-4-hydroxy-2,3,4,5-tetrahydrodipicolinate + NADPH + H(+) [RHEA:35331]
  Location: Cytoplasm
  Function: Catalyzes the conversion of 4-hydroxy-tetrahydrodipicolinate (HTPA) to tetrahydrodipicolinate.
  Evidence for the pathway: by sequence model

Sub-pathway: LL-2,6-diaminopimelate from (S)-tetrahydrodipicolinate (succinylase route)
Step 1 of 3: 2,3,4,5-tetrahydropyridine-2,6-dicarboxylate N-succinyltransferase, gene dapD (PP_1530), UniProt Q88MP1, EC 2.3.1.117
  (S)-2,3,4,5-tetrahydrodipicolinate + succinyl-CoA + H2O = (S)-2-succinylamino-6-oxoheptanedioate + CoA [RHEA:17325]
  Location: Cytoplasm
  Function: Catalyzes the conversion of the cyclic tetrahydrodipicolinate (THDP) into the acyclic N-succinyl-L-2-amino-6-oxopimelate using succinyl-CoA.
  Evidence for the pathway: by sequence model
Step 3 of 3: Succinyl-diaminopimelate desuccinylase, gene dapE (PP_1525), UniProt Q88MP5, EC 3.5.1.18
  N-succinyl-(2S,6S)-2,6-diaminopimelate + H2O = (2S,6S)-2,6-diaminopimelate + succinate [RHEA:22608]
  Cofactors: Zn(2+), Co(2+)
  Evidence for the pathway: by sequence model

Sub-pathway: DL-2,6-diaminopimelate from LL-2,6-diaminopimelate
Step 1 of 1: Diaminopimelate epimerase, gene dapF (PP_5228), UniProt Q88CF3, EC 5.1.1.7
  (2S,6S)-2,6-diaminopimelate = meso-2,6-diaminopimelate [RHEA:15393]
  Location: Cytoplasm
  Function: Catalyzes the stereoinversion of LL-2,6-diaminopimelate (L,L-DAP) to meso-diaminopimelate (meso-DAP), a precursor of L-lysine and an essential component of the bacterial peptidoglycan.
  Evidence for the pathway: by sequence model

Pathway: L-lysine biosynthesis via DAP pathway (amino-acid biosynthesis) in Pseudomonas putida (strain ATCC 47054 / DSM 6125 / CFBP 8728 / NCIMB 11950 / KT2440).
